anthranilate phosphoribosyltransferase
Rhea reaction RHEA:11768 (part 2 of 3)

Enzyme classification: EC 2.4.2.18, anthranilate phosphoribosyltransferase
Equation: N-(5-phospho-beta-D-ribosyl)anthranilate + diphosphate = 5-phospho-alpha-D-ribose 1-diphosphate + anthranilate
Left side:
- N-(5-phospho-beta-D-ribosyl)anthranilate [N-(5-phosphonato-β-D-ribosyl)anthranilate]: CHEBI:18277; formula C12H13NO9P, charge -3; SMILES O=C([O-])c1ccccc1N[C@@H]1O[C@H](COP(=O)([O-])[O-])[C@@H](O)[C@H]1O
- diphosphate [diphosphate(3−)]: CHEBI:33019; formula HO7P2, charge -3; SMILES O=P([O-])([O-])OP(=O)([O-])O
Right side:
- 5-phospho-alpha-D-ribose 1-diphosphate [5-O-phosphonato-α-D-ribofuranosyl diphosphate(5−)]: CHEBI:58017; formula C5H8O14P3, charge -5; SMILES O=P([O-])([O-])OC[C@H]1O[C@H](OP(=O)([O-])OP(=O)([O-])[O-])[C@H](O)[C@@H]1O
- anthranilate: CHEBI:16567; formula C7H6NO2, charge -1; SMILES Nc1ccccc1C(=O)[O-]
Reaction SMILES (left to right): O=C([O-])C1=CC=CC=C1N[C@@H]1O[C@H](COP(=O)([O-])[O-])[C@@H](O)[C@H]1O.O=P([O-])([O-])OP(=O)([O-])O>>O=P([O-])([O-])OC[C@H]1O[C@H](OP(=O)([O-])OP(=O)([O-])[O-])[C@H](O)[C@@H]1O.NC1=C(C(=O)[O-])C=CC=C1
Status: approved, chemically balanced.
Gene Ontology function: GO:0004048 anthranilate phosphoribosyltransferase activity
Cross-references: EcoCyc PRTRANS-RXN; MetaCyc PRTRANS-RXN; KEGG R01073

- Francisella tularensis subsp. holarctica (strain FTNF002-00 / FTA): trpD, Anthranilate phosphoribosyltransferase (A7NF00; by sequence model)
- Francisella tularensis subsp. holarctica (strain OSU18): trpD, Anthranilate phosphoribosyltransferase (Q0BJW6; by sequence model)
- Francisella tularensis subsp. mediasiatica (strain FSC147): trpD, Anthranilate phosphoribosyltransferase (B2SEF6; by sequence model)
- Francisella tularensis subsp. novicida (strain ATCC 15482 / CCUG 33449 / U112): trpD, Anthranilate phosphoribosyltransferase (A0Q8R1; by sequence model)
- Francisella tularensis subsp. tularensis (strain WY96-3418): trpD, Anthranilate phosphoribosyltransferase (A4J0E5; by sequence model)
- Frankia alni (strain DSM 45986 / CECT 9034 / ACN14a): trpD, Anthranilate phosphoribosyltransferase (Q0RFI3; by sequence model)
- Geobacillus kaustophilus (strain HTA426): trpD, Anthranilate phosphoribosyltransferase (Q5KXU8; by sequence model)
- Geobacillus sp. (strain WCH70): trpD, Anthranilate phosphoribosyltransferase (C5D3D7; by sequence model)
- Geobacillus stearothermophilus (Bacillus stearothermophilus): trpD, Anthranilate phosphoribosyltransferase (Q9X6J5; by sequence model)
- Geobacillus thermodenitrificans (strain NG80-2): trpD, Anthranilate phosphoribosyltransferase (A4IQ85; by sequence model)
- Geobacter metallireducens (strain ATCC 53774 / DSM 7210 / GS-15): trpD, Anthranilate phosphoribosyltransferase (Q39SQ6; by sequence model)
- Geobacter sp. (strain M21): trpD, Anthranilate phosphoribosyltransferase (C6DYM5; by sequence model)
- Geobacter sulfurreducens (strain ATCC 51573 / DSM 12127 / PCA): trpD, Anthranilate phosphoribosyltransferase (Q74AH4; by sequence model)
- Geotalea daltonii (strain DSM 22248 / JCM 15807 / FRC-32) (Geobacter daltonii): trpD, Anthranilate phosphoribosyltransferase (B9M5M2; by sequence model)
- Geotalea uraniireducens (strain Rf4) (Geobacter uraniireducens): trpD, Anthranilate phosphoribosyltransferase (A5GES2; by sequence model)
- Gillisella ampelina (strain ATCC BAA-846 / DSM 112012 / S4) (Agrobacterium vitis): trpD, Anthranilate phosphoribosyltransferase (B9JX63; by sequence model)
- Glaesserella parasuis serovar 5 (strain SH0165) (Haemophilus parasuis): trpD, Anthranilate phosphoribosyltransferase (B8F815; by sequence model)
- Gloeobacter violaceus (strain ATCC 29082 / PCC 7421): trpD, Anthranilate phosphoribosyltransferase (Q7NGU2; by sequence model)
- Gluconobacter oxydans (strain 621H) (Gluconobacter suboxydans): trpD, Anthranilate phosphoribosyltransferase (Q5FNM7; by sequence model)
- Granulibacter bethesdensis (strain ATCC BAA-1260 / CGDNIH1): trpD, Anthranilate phosphoribosyltransferase (Q0BTY4; by sequence model)
- Haemophilus influenzae (strain 86-028NP): trpD, Anthranilate phosphoribosyltransferase (Q4QKA1; by sequence model)
- Haemophilus influenzae (strain ATCC 51907 / DSM 11121 / KW20 / Rd): trpD, Anthranilate phosphoribosyltransferase (P43858; by sequence model)
- Haemophilus influenzae (strain PittEE): trpD, Anthranilate phosphoribosyltransferase (A5UBZ6; by sequence model)
- Haemophilus influenzae (strain PittGG): trpD, Anthranilate phosphoribosyltransferase (A5UEN6; by sequence model)
- Hahella chejuensis (strain KCTC 2396): trpD, Anthranilate phosphoribosyltransferase (Q2S999; by sequence model)
- Halalkalibacterium halodurans (strain ATCC BAA-125 / DSM 18197 / FERM 7344 / JCM 9153 / C-125) (Bacillus halodurans): trpD, Anthranilate phosphoribosyltransferase (Q9KCB3; by sequence model)
- Haloarcula marismortui (strain ATCC 43049 / DSM 3752 / JCM 8966 / VKM B-1809) (Halobacterium marismortui): trpD, Anthranilate phosphoribosyltransferase (Q5V211; by sequence model)
- Halobacterium salinarum (strain ATCC 29341 / DSM 671 / R1): trpD, Anthranilate phosphoribosyltransferase (B0R622; by sequence model)
- Halobacterium salinarum (strain ATCC 700922 / JCM 11081 / NRC-1) (Halobacterium halobium): trpD, Anthranilate phosphoribosyltransferase (Q9HPG3; by sequence model)
- Haloferax volcanii (strain ATCC 29605 / DSM 3757 / JCM 8879 / NBRC 14742 / NCIMB 2012 / VKM B-1768 / DS2) (Halobacterium volcanii): trpD, Anthranilate phosphoribosyltransferase (P52562; by sequence model)
- Haloquadratum walsbyi (strain DSM 16790 / HBSQ001): trpD, Anthranilate phosphoribosyltransferase (Q18FI8; by sequence model)
- Halorhodospira halophila (strain DSM 244 / SL1) (Ectothiorhodospira halophila (strain DSM 244 / SL1)): trpD, Anthranilate phosphoribosyltransferase (A1WYT2; by sequence model)
- Halorubrum lacusprofundi (strain ATCC 49239 / DSM 5036 / JCM 8891 / ACAM 34): trpD, Anthranilate phosphoribosyltransferase (B9LQ96; by sequence model)
- Helicobacter acinonychis (strain Sheeba): trpD, Anthranilate phosphoribosyltransferase (Q17ZP2; by sequence model)
- Helicobacter pylori (strain ATCC 700392 / 26695) (Campylobacter pylori): trpD, Anthranilate phosphoribosyltransferase (P56737; by sequence model)
- Helicobacter pylori (strain DSM 105292 / G27): trpD, Anthranilate phosphoribosyltransferase (B5Z8S5; by sequence model)
- Helicobacter pylori (strain HPAG1): trpD, Anthranilate phosphoribosyltransferase (Q1CRX3; by sequence model)
- Helicobacter pylori (strain J99 / ATCC 700824) (Campylobacter pylori J99): trpD, Anthranilate phosphoribosyltransferase (Q9ZJU7; by sequence model)
- Helicobacter pylori (strain P12): trpD, Anthranilate phosphoribosyltransferase (B6JNC0; by sequence model)
- Helicobacter pylori (strain Shi470): trpD, Anthranilate phosphoribosyltransferase (B2UV44; by sequence model)
- Herminiimonas arsenicoxydans: trpD, Anthranilate phosphoribosyltransferase (A4G1P5; by sequence model)
- Herpetosiphon aurantiacus (strain ATCC 23779 / DSM 785 / 114-95): trpD, Anthranilate phosphoribosyltransferase (A9B148; by sequence model)
- Histophilus somni (strain 2336) (Haemophilus somnus): trpD, Anthranilate phosphoribosyltransferase (B0UU36; by sequence model)
- Hydrogenovibrio crunogenus (strain DSM 25203 / XCL-2) (Thiomicrospira crunogena): trpD, Anthranilate phosphoribosyltransferase (Q31J09; by sequence model)
- Hyphomonas neptunium (strain ATCC 15444): trpD, Anthranilate phosphoribosyltransferase (Q0C1A1; by sequence model)
- Idiomarina loihiensis (strain ATCC BAA-735 / DSM 15497 / L2-TR): trpD, Anthranilate phosphoribosyltransferase (Q5QX82; by sequence model)
- Ignicoccus hospitalis (strain KIN4/I / DSM 18386 / JCM 14125): trpD, Anthranilate phosphoribosyltransferase (A8ACG6; by sequence model)
- Jannaschia sp. (strain CCS1): trpD, Anthranilate phosphoribosyltransferase (Q28R66; by sequence model)
- Janthinobacterium sp. (strain Marseille) (Minibacterium massiliensis): trpD, Anthranilate phosphoribosyltransferase (A6SUH6; by sequence model)
- Koribacter versatilis (strain Ellin345): trpD, Anthranilate phosphoribosyltransferase (Q1IJR5; by sequence model)
- Lachnoclostridium phytofermentans (strain ATCC 700394 / DSM 18823 / ISDg) (Clostridium phytofermentans): trpD, Anthranilate phosphoribosyltransferase (A9KL44; by sequence model)
- Lachnospira eligens (strain ATCC 27750 / DSM 3376 / VPI C15-48 / C15-B4) (Eubacterium eligens): trpD, Anthranilate phosphoribosyltransferase (C4Z111; by sequence model)
- Lacticaseibacillus casei (Lactobacillus casei): trpD, Anthranilate phosphoribosyltransferase (P17170; by sequence model)
- Lacticaseibacillus casei (strain BL23) (Lactobacillus casei): trpD, Anthranilate phosphoribosyltransferase (B3W6W9; by sequence model)
- Lacticaseibacillus paracasei (strain ATCC 334 / BCRC 17002 / CCUG 31169 / CIP 107868 / KCTC 3260 / NRRL B-441) (Lactobacillus paracasei): trpD, Anthranilate phosphoribosyltransferase (Q03CY0; by sequence model)
- Lactiplantibacillus plantarum (strain ATCC BAA-793 / NCIMB 8826 / WCFS1) (Lactobacillus plantarum): trpD, Anthranilate phosphoribosyltransferase (Q88WI3; by sequence model)
- Lactococcus lactis subsp. cremoris (strain MG1363): trpD, Anthranilate phosphoribosyltransferase (A2RK17; by sequence model)
- Lactococcus lactis subsp. cremoris (strain SK11): trpD, Anthranilate phosphoribosyltransferase (Q02YA8; by sequence model)
- Lactococcus lactis subsp. lactis (strain IL1403) (Streptococcus lactis): trpD, Anthranilate phosphoribosyltransferase (Q02000; by sequence model)
- Laribacter hongkongensis (strain HLHK9): trpD, Anthranilate phosphoribosyltransferase (C1D7P3; by sequence model)
- Legionella pneumophila (strain Corby): trpD, Anthranilate phosphoribosyltransferase (A5IG81; by sequence model)
- Legionella pneumophila (strain Lens): trpD, Anthranilate phosphoribosyltransferase (Q5WY74; by sequence model)
- Legionella pneumophila (strain Paris): trpD, Anthranilate phosphoribosyltransferase (Q5X6R9; by sequence model)
- Legionella pneumophila subsp. pneumophila (strain Philadelphia 1 / ATCC 33152 / DSM 7513): trpD, Anthranilate phosphoribosyltransferase (Q5ZX98; by sequence model)
- Leifsonia xyli subsp. xyli (strain CTCB07): trpD, Anthranilate phosphoribosyltransferase (Q6AFI7; by sequence model)
- Leptospira borgpetersenii serovar Hardjo-bovis (strain JB197): trpD, Anthranilate phosphoribosyltransferase (Q04R23; by sequence model)
- Leptospira borgpetersenii serovar Hardjo-bovis (strain L550): trpD, Anthranilate phosphoribosyltransferase (Q04ZD2; by sequence model)
- Leptospira interrogans serogroup Icterohaemorrhagiae serovar Lai (strain 56601): trpD, Anthranilate phosphoribosyltransferase (Q8F708; by sequence model)
- Leptospira interrogans serogroup Icterohaemorrhagiae serovar copenhageni (strain Fiocruz L1-130): trpD, Anthranilate phosphoribosyltransferase (Q72PD0; by sequence model)
- Leptothrix cholodnii (strain ATCC 51168 / LMG 8142 / SP-6) (Leptothrix discophora (strain SP-6)): trpD, Anthranilate phosphoribosyltransferase (B1Y7I3; by sequence model)
- Leuconostoc mesenteroides subsp. mesenteroides (strain ATCC 8293 / DSM 20343 / BCRC 11652 / CCM 1803 / JCM 6124 / NCDO 523 / NBRC 100496 / NCIMB 8023 / NCTC 12954 / NRRL B-1118 / 37Y): trpD, Anthranilate phosphoribosyltransferase (Q03WZ9; by sequence model)
- Listeria innocua serovar 6a (strain ATCC BAA-680 / CLIP 11262): trpD, Anthranilate phosphoribosyltransferase (Q92B78; by sequence model)
- Listeria monocytogenes serotype 4a (strain HCC23): trpD, Anthranilate phosphoribosyltransferase (B8DHB1; by sequence model)
- Listeria monocytogenes serotype 4b (strain CLIP80459): trpD, Anthranilate phosphoribosyltransferase (C1KVS8; by sequence model)
- Listeria monocytogenes serotype 4b (strain F2365): trpD, Anthranilate phosphoribosyltransferase (Q71Z37; by sequence model)
- Listeria monocytogenes serovar 1/2a (strain ATCC BAA-679 / EGD-e): trpD, Anthranilate phosphoribosyltransferase (Q8Y6Q3; by sequence model)
- Listeria welshimeri serovar 6b (strain ATCC 35897 / DSM 20650 / CCUG 15529 / CIP 8149 / NCTC 11857 / SLCC 5334 / V8): trpD, Anthranilate phosphoribosyltransferase (A0AJ83; by sequence model)
- Mannheimia succiniciproducens (strain KCTC 0769BP / MBEL55E): trpD, Anthranilate phosphoribosyltransferase (Q65TF2; by sequence model)
- Maricaulis maris (strain MCS10) (Caulobacter maris): trpD, Anthranilate phosphoribosyltransferase (Q0APU5; by sequence model)
- Maridesulfovibrio salexigens (strain ATCC 14822 / DSM 2638 / NCIMB 8403 / VKM B-1763) (Desulfovibrio salexigens): trpD, Anthranilate phosphoribosyltransferase (C6C1D5; by sequence model)
- Marinobacter nauticus (strain ATCC 700491 / DSM 11845 / VT8) (Marinobacter aquaeolei): trpD, Anthranilate phosphoribosyltransferase (A1U6H0; by sequence model)
- Marinomonas sp. (strain MWYL1): trpD, Anthranilate phosphoribosyltransferase (A6VU64; by sequence model)
- Mesorhizobium japonicum (strain LMG 29417 / CECT 9101 / MAFF 303099) (Mesorhizobium loti (strain MAFF 303099)): trpD, Anthranilate phosphoribosyltransferase (Q98ME4; by sequence model)
- Metallosphaera sedula (strain ATCC 51363 / DSM 5348 / JCM 9185 / NBRC 15509 / TH2): trpD, Anthranilate phosphoribosyltransferase (A4YHE2; by sequence model)
- Methanobrevibacter smithii (strain ATCC 35061 / DSM 861 / OCM 144 / PS): trpD, Anthranilate phosphoribosyltransferase (A5UMC1; by sequence model)
- Methanocaldococcus jannaschii (strain ATCC 43067 / DSM 2661 / JAL-1 / JCM 10045 / NBRC 100440) (Methanococcus jannaschii): trpD, Anthranilate phosphoribosyltransferase (Q57686; by sequence model)
- Methanococcoides burtonii (strain DSM 6242 / NBRC 107633 / OCM 468 / ACE-M): trpD, Anthranilate phosphoribosyltransferase (Q12TL1; by sequence model)
- Methanococcus aeolicus (strain ATCC BAA-1280 / DSM 17508 / OCM 812 / Nankai-3): trpD, Anthranilate phosphoribosyltransferase (A6UW21; by sequence model)
- Methanococcus maripaludis (strain C5 / ATCC BAA-1333): trpD, Anthranilate phosphoribosyltransferase (A4FXH2; by sequence model)
- Methanococcus maripaludis (strain C6 / ATCC BAA-1332): trpD, Anthranilate phosphoribosyltransferase (A9AAU1; by sequence model)
- Methanococcus maripaludis (strain C7 / ATCC BAA-1331): trpD, Anthranilate phosphoribosyltransferase (A6VFU3; by sequence model)
- Methanococcus maripaludis (strain DSM 14266 / JCM 13030 / NBRC 101832 / S2 / LL): trpD, Anthranilate phosphoribosyltransferase (Q6LYI4; by sequence model)
- Methanococcus vannielii (strain ATCC 35089 / DSM 1224 / JCM 13029 / OCM 148 / SB): trpD, Anthranilate phosphoribosyltransferase (A6UP19; by sequence model)
- Methanocorpusculum labreanum (strain ATCC 43576 / DSM 4855 / Z): trpD, Anthranilate phosphoribosyltransferase (A2STA7; by sequence model)
- Methanoculleus marisnigri (strain ATCC 35101 / DSM 1498 / JR1): trpD, Anthranilate phosphoribosyltransferase (A3CRK8; by sequence model)
- Methanopyrus kandleri (strain AV19 / DSM 6324 / JCM 9639 / NBRC 100938): trpD, Anthranilate phosphoribosyltransferase (Q8TXJ5; by sequence model)
- Methanoregula boonei (strain DSM 21154 / JCM 14090 / 6A8): trpD, Anthranilate phosphoribosyltransferase (A7I4T7; by sequence model)
- Methanosarcina acetivorans (strain ATCC 35395 / DSM 2834 / JCM 12185 / C2A): trpD, Anthranilate phosphoribosyltransferase (Q8TLP5; by sequence model)
- Methanosarcina barkeri (strain Fusaro / DSM 804): trpD, Anthranilate phosphoribosyltransferase (Q465F3; by sequence model)
- Methanosarcina mazei (strain ATCC BAA-159 / DSM 3647 / Goe1 / Go1 / JCM 11833 / OCM 88) (Methanosarcina frisia): trpD, Anthranilate phosphoribosyltransferase (Q8PT97; by sequence model)
- Methanosphaera stadtmanae (strain ATCC 43021 / DSM 3091 / JCM 11832 / MCB-3): trpD, Anthranilate phosphoribosyltransferase (Q2NFE4; by sequence model)
- Methanosphaerula palustris (strain ATCC BAA-1556 / DSM 19958 / E1-9c): trpD, Anthranilate phosphoribosyltransferase (B8GJ30; by sequence model)
- Methanospirillum hungatei JF-1 (strain ATCC 27890 / DSM 864 / NBRC 100397 / JF-1): trpD, Anthranilate phosphoribosyltransferase (Q2FKX5; by sequence model)
- Methanothermobacter marburgensis (strain ATCC BAA-927 / DSM 2133 / JCM 14651 / NBRC 100331 / OCM 82 / Marburg) (Methanobacterium thermoautotrophicum): trpD, Anthranilate phosphoribosyltransferase (P26925; by sequence model)
- Methanothermobacter thermautotrophicus (strain ATCC 29096 / DSM 1053 / JCM 10044 / NBRC 100330 / Delta H) (Methanobacterium thermoautotrophicum): trpD, Anthranilate phosphoribosyltransferase (O27698; by sequence model)
- Methylibium petroleiphilum (strain ATCC BAA-1232 / LMG 22953 / PM1): trpD, Anthranilate phosphoribosyltransferase (A2SLH5; by sequence model)
- Methylobacillus flagellatus (strain ATCC 51484 / DSM 6875 / VKM B-1610 / KT): trpD, Anthranilate phosphoribosyltransferase (Q1GYF5; by sequence model)
- Methylobacterium nodulans (strain LMG 21967 / CNCM I-2342 / ORS 2060): trpD, Anthranilate phosphoribosyltransferase (B8IP99; by sequence model)
- Methylobacterium radiotolerans (strain ATCC 27329 / DSM 1819 / JCM 2831 / NBRC 15690 / NCIMB 10815 / 0-1): trpD, Anthranilate phosphoribosyltransferase (B1M5Q2; by sequence model)
- Methylobacterium sp. (strain 4-46): trpD, Anthranilate phosphoribosyltransferase (B0U7Z5; by sequence model)
- Methylocella silvestris (strain DSM 15510 / CIP 108128 / LMG 27833 / NCIMB 13906 / BL2): trpD, Anthranilate phosphoribosyltransferase (B8EJS2; by sequence model)
- Methylococcus capsulatus (strain ATCC 33009 / NCIMB 11132 / Bath): trpD, Anthranilate phosphoribosyltransferase (Q604F8; by sequence model)
- Methylorubrum extorquens (strain CM4 / NCIMB 13688) (Methylobacterium extorquens): trpD, Anthranilate phosphoribosyltransferase (B7KUV9; by sequence model)
- Methylorubrum extorquens (strain PA1) (Methylobacterium extorquens): trpD, Anthranilate phosphoribosyltransferase (A9W900; by sequence model)
- Methylorubrum populi (strain ATCC BAA-705 / NCIMB 13946 / BJ001) (Methylobacterium populi): trpD, Anthranilate phosphoribosyltransferase (B1Z9R9; by sequence model)
- Moorella thermoacetica (strain ATCC 39073 / JCM 9320): trpD, Anthranilate phosphoribosyltransferase (Q2RIT6; by sequence model)
- Mycobacterium bovis (strain ATCC BAA-935 / AF2122/97): trpD, Anthranilate phosphoribosyltransferase (P66993; by sequence model)
- Mycobacterium bovis (strain BCG / Pasteur 1173P2): trpD, Anthranilate phosphoribosyltransferase (A1KKN4; by sequence model)
- Mycobacterium bovis (strain BCG / Tokyo 172 / ATCC 35737 / TMC 1019): trpD, Anthranilate phosphoribosyltransferase (C1AQA7; by sequence model)
- Mycobacterium leprae (strain Br4923): trpD, Anthranilate phosphoribosyltransferase (B8ZQM2; by sequence model)
- Mycobacterium leprae (strain TN): trpD, Anthranilate phosphoribosyltransferase (O69581; by sequence model)
- Mycobacterium marinum (strain ATCC BAA-535 / M): trpD, Anthranilate phosphoribosyltransferase (B2HGW0; by sequence model)
- Mycobacterium sp. (strain JLS): trpD, Anthranilate phosphoribosyltransferase (A3Q1Q2; by sequence model)
- Mycobacterium sp. (strain KMS): trpD, Anthranilate phosphoribosyltransferase (A1UI88; by sequence model)
- Mycobacterium sp. (strain MCS): trpD, Anthranilate phosphoribosyltransferase (Q1B6T7; by sequence model)
- Mycobacterium tuberculosis (strain ATCC 25177 / H37Ra): trpD, Anthranilate phosphoribosyltransferase (A5U4M0; by sequence model)
- Mycobacterium tuberculosis (strain ATCC 25618 / H37Rv): trpD, Anthranilate phosphoribosyltransferase (P9WFX5; by sequence model)
- Mycobacterium tuberculosis (strain CDC 1551 / Oshkosh): trpD, Anthranilate phosphoribosyltransferase (P9WFX4; by sequence model)
- Mycobacterium ulcerans (strain Agy99): trpD, Anthranilate phosphoribosyltransferase (A0PTM6; by sequence model)
- Mycolicibacterium gilvum (strain PYR-GCK) (Mycobacterium gilvum (strain PYR-GCK)): trpD, Anthranilate phosphoribosyltransferase (A4TBH5; by sequence model)
- Mycolicibacterium paratuberculosis (strain ATCC BAA-968 / K-10) (Mycobacterium paratuberculosis): trpD, Anthranilate phosphoribosyltransferase (Q73YM4; by sequence model)
- Mycolicibacterium smegmatis (strain ATCC 700084 / mc(2)155) (Mycobacterium smegmatis): trpD, Anthranilate phosphoribosyltransferase (A0R048; by sequence model)
- Mycolicibacterium vanbaalenii (strain DSM 7251 / JCM 13017 / BCRC 16820 / KCTC 9966 / NRRL B-24157 / PYR-1) (Mycobacterium vanbaalenii): trpD, Anthranilate phosphoribosyltransferase (A1TB00; by sequence model)
- Myxococcus xanthus (strain DK1622): trpD, Anthranilate phosphoribosyltransferase (Q1CZH6; by sequence model)
- Natronomonas pharaonis (strain ATCC 35678 / DSM 2160 / CIP 103997 / JCM 8858 / NBRC 14720 / NCIMB 2260 / Gabara) (Halobacterium pharaonis): trpD, Anthranilate phosphoribosyltransferase (Q3IQ38; by sequence model)
- Neisseria gonorrhoeae (strain ATCC 700825 / FA 1090): trpD, Anthranilate phosphoribosyltransferase (Q5F7H5; by sequence model)
- Neisseria meningitidis serogroup A / serotype 4A (strain DSM 15465 / Z2491): trpD, Anthranilate phosphoribosyltransferase (P66994; by sequence model)
- Neisseria meningitidis serogroup B (strain ATCC BAA-335 / MC58): trpD, Anthranilate phosphoribosyltransferase (P66995; by sequence model)
- Neisseria meningitidis serogroup C (strain 053442): trpD, Anthranilate phosphoribosyltransferase (A9M4G6; by sequence model)
- Neisseria meningitidis serogroup C / serotype 2a (strain ATCC 700532 / DSM 15464 / FAM18): trpD, Anthranilate phosphoribosyltransferase (A1KTN4; by sequence model)
- Nitratidesulfovibrio vulgaris (strain DSM 19637 / Miyazaki F) (Desulfovibrio vulgaris): trpD, Anthranilate phosphoribosyltransferase (B8DM45; by sequence model)
- Nitrobacter hamburgensis (strain DSM 10229 / NCIMB 13809 / X14): trpD, Anthranilate phosphoribosyltransferase (Q1QMJ8; by sequence model)
- Nitrobacter winogradskyi (strain ATCC 25391 / DSM 10237 / CIP 104748 / NCIMB 11846 / Nb-255): trpD, Anthranilate phosphoribosyltransferase (Q3SRJ4; by sequence model)
- Nitrosococcus oceani (strain ATCC 19707 / BCRC 17464 / JCM 30415 / NCIMB 11848 / C-107): trpD, Anthranilate phosphoribosyltransferase (Q3J897; by sequence model)
- Nitrosomonas europaea (strain ATCC 19718 / CIP 103999 / KCTC 2705 / NBRC 14298): trpD, Anthranilate phosphoribosyltransferase (Q82Y74; by sequence model)
- Nitrosomonas eutropha (strain DSM 101675 / C91 / Nm57): trpD, Anthranilate phosphoribosyltransferase (Q0AJP9; by sequence model)
- Nitrosopumilus maritimus (strain SCM1): trpD, Anthranilate phosphoribosyltransferase (A9A298; by sequence model)
- Nitrosospira multiformis (strain ATCC 25196 / NCIMB 11849 / C 71): trpD, Anthranilate phosphoribosyltransferase (Q2Y5W9; by sequence model)
- Nocardia farcinica (strain IFM 10152): trpD, Anthranilate phosphoribosyltransferase (Q5YZ21; by sequence model)
- Nocardioides sp. (strain ATCC BAA-499 / JS614): trpD, Anthranilate phosphoribosyltransferase (A1SLE8; by sequence model)
- Nostoc sp. (strain PCC 7120 / SAG 25.82 / UTEX 2576): trpD2, Anthranilate phosphoribosyltransferase 2 (Q8YXQ9; by sequence model); trpD1, Anthranilate phosphoribosyltransferase 1 (Q8YZP8; by sequence model)
- Novosphingobium aromaticivorans (strain ATCC 700278 / DSM 12444 / CCUG 56034 / CIP 105152 / NBRC 16084 / F199): trpD, Anthranilate phosphoribosyltransferase (Q2G6R1; by sequence model)
- Oceanobacillus iheyensis (strain DSM 14371 / CIP 107618 / JCM 11309 / KCTC 3954 / HTE831): trpD, Anthranilate phosphoribosyltransferase (Q8ESU1; by sequence model)
- Oleidesulfovibrio alaskensis (strain ATCC BAA-1058 / DSM 17464 / G20) (Desulfovibrio alaskensis): trpD, Anthranilate phosphoribosyltransferase (Q30VM1; by sequence model)
- Paenarthrobacter aurescens (strain TC1): trpD, Anthranilate phosphoribosyltransferase (A1R6T5; by sequence model)
- Paraburkholderia phymatum (strain DSM 17167 / CIP 108236 / LMG 21445 / STM815) (Burkholderia phymatum): trpD, Anthranilate phosphoribosyltransferase (B2JHI7; by sequence model)
- Paraburkholderia xenovorans (strain LB400): trpD, Anthranilate phosphoribosyltransferase (Q13TW5; by sequence model)
- Paracidovorax citrulli (strain AAC00-1) (Acidovorax citrulli): trpD, Anthranilate phosphoribosyltransferase (A1TJQ1; by sequence model)
- Paracoccus denitrificans (strain Pd 1222): trpD, Anthranilate phosphoribosyltransferase (A1B3Y5; by sequence model)
- Paramagnetospirillum magneticum (strain ATCC 700264 / AMB-1) (Magnetospirillum magneticum): trpD, Anthranilate phosphoribosyltransferase (Q2W3A9; by sequence model)
- Parasynechococcus marenigrum (strain WH8102): trpD, Anthranilate phosphoribosyltransferase (Q7TTV4; by sequence model)
- Parvibaculum lavamentivorans (strain DS-1 / DSM 13023 / NCIMB 13966): trpD, Anthranilate phosphoribosyltransferase (A7HXZ5; by sequence model)
- Pasteurella multocida (strain Pm70): trpD, Anthranilate phosphoribosyltransferase (P57856; by sequence model)
- Pectobacterium atrosepticum (strain SCRI 1043 / ATCC BAA-672) (Erwinia carotovora subsp. atroseptica): trpD, Anthranilate phosphoribosyltransferase (Q6D4U2; by sequence model)
- Pectobacterium carotovorum (Erwinia carotovora): trpD, Anthranilate phosphoribosyltransferase (P12320)
- Pectobacterium carotovorum subsp. carotovorum (strain PC1): trpD, Anthranilate phosphoribosyltransferase (C6DGZ7; by sequence model)
- Pelagibacter ubique (strain HTCC1062): trpD, Anthranilate phosphoribosyltransferase (Q4FM53; by sequence model)
- Pelobacter propionicus (strain DSM 2379 / NBRC 103807 / OttBd1): trpD, Anthranilate phosphoribosyltransferase (A1ALX3; by sequence model)
- Pelodictyon phaeoclathratiforme (strain DSM 5477 / BU-1): trpD, Anthranilate phosphoribosyltransferase (B4SE13; by sequence model)
- Pelotomaculum thermopropionicum (strain DSM 13744 / JCM 10971 / SI): trpD, Anthranilate phosphoribosyltransferase (A5D1S5; by sequence model)
- Persephonella marina (strain DSM 14350 / EX-H1): trpD, Anthranilate phosphoribosyltransferase (C0QR68; by sequence model)
- Petrotoga mobilis (strain DSM 10674 / SJ95): trpD, Anthranilate phosphoribosyltransferase (A9BHQ6; by sequence model)
- Phenylobacterium zucineum (strain HLK1): trpD, Anthranilate phosphoribosyltransferase (B4RBX4; by sequence model)
- Phocaeicola vulgatus (strain ATCC 8482 / DSM 1447 / JCM 5826 / CCUG 4940 / NBRC 14291 / NCTC 11154) (Bacteroides vulgatus): trpD, Anthranilate phosphoribosyltransferase (A6L7M8; by sequence model)
- Photobacterium profundum (strain SS9): trpD, Anthranilate phosphoribosyltransferase (Q6LPA6; by sequence model)
- Photorhabdus laumondii subsp. laumondii (strain DSM 15139 / CIP 105565 / TT01) (Photorhabdus luminescens subsp. laumondii): trpD, Anthranilate phosphoribosyltransferase (Q7N488; by sequence model)
- Picrophilus torridus (strain ATCC 700027 / DSM 9790 / JCM 10055 / NBRC 100828 / KAW 2/3): trpD, Anthranilate phosphoribosyltransferase (Q6L273; by sequence model)
- Polaromonas sp. (strain JS666 / ATCC BAA-500): trpD, Anthranilate phosphoribosyltransferase (Q123F3; by sequence model)
- Polynucleobacter asymbioticus (strain DSM 18221 / CIP 109841 / QLW-P1DMWA-1) (Polynucleobacter necessarius subsp. asymbioticus): trpD, Anthranilate phosphoribosyltransferase (A4SV53; by sequence model)
- Polynucleobacter necessarius subsp. necessarius (strain STIR1): trpD, Anthranilate phosphoribosyltransferase (B1XSZ2; by sequence model)
- Priestia megaterium (strain ATCC 12872 / QMB1551) (Bacillus megaterium): trpD, Anthranilate phosphoribosyltransferase (P70936; by sequence model)
- Prochlorococcus marinus (strain AS9601): trpD, Anthranilate phosphoribosyltransferase (A2BQY1; by sequence model)
- Prochlorococcus marinus (strain MIT 9211): trpD, Anthranilate phosphoribosyltransferase (A9B9W1; by sequence model)
- Prochlorococcus marinus (strain MIT 9215): trpD, Anthranilate phosphoribosyltransferase (A8G4M3; by sequence model)
- Prochlorococcus marinus (strain MIT 9301): trpD, Anthranilate phosphoribosyltransferase (A3PCQ4; by sequence model)
- Prochlorococcus marinus (strain MIT 9312): trpD, Anthranilate phosphoribosyltransferase (Q31B38; by sequence model)
- Prochlorococcus marinus (strain MIT 9313): trpD, Anthranilate phosphoribosyltransferase (Q7TV05; by sequence model)
